RGS19 (Homo sapiens): relations recorded in INOH
The pairs below are inferred automatically from reactions and complexes. Any citations are for those, not for the pair itself. Where INOH names a whole class, such as kinases, every member is listed, tested or not.

RGS19 is in a complex with GNAI1 [PMID 14762218]; GNAI2 [PMID 14762218]; GNAQ [PMID 14762218]; GNAS [PMID 14762218].